Regulator: MTHFD1
Type: protein
Organism: Homo sapiens
Identifier: P11586
Protein name: C-1-tetrahydrofolate synthase, cytoplasmic

Targets:
- MTHFD1 up-regulates the quantity of (6R)-5,10-methenyltetrahydrofolate (small molecule) by chemical modification. PMID 18767138
- MTHFD1 up-regulates the quantity of 10-formyltetrahydrofolate(2-) (small molecule) by chemical modification. PMID 18767138
- MTHFD1 up-regulates the quantity of formate (small molecule) by chemical modification. PMID 18767138